Category: Familial erythrocytosis
Organism: Homo sapiens
Source: DisGeNet, disease

Members (13):
1. BPGM, EGLN1, EGLN2, EGLN3, EPAS1, EPOR, HBA2, HBB, HIF1A, JAK2, PKLR, SH2B3, VHL